Curated chemical-gene interactions, Comparative Toxicogenomics Database
Organism: Felis catus

Interactions in context:
- the compound inhibits the reaction [EDN1 protein results in increased uptake of Sodium] (PMID 15681704)
- the compound inhibits the reaction [EDN2 protein results in increased uptake of Sodium] (PMID 15681704)
- the compound inhibits the reaction [EDN3 protein results in increased uptake of Sodium] (PMID 15681704)

Compound: cariporide (MeSH C093373)
